Pathway: fatty acid beta-oxidation
Organism: Rattus norvegicus (Rat) (part 1 of 2)

Class: Lipid metabolism

Member: 3-ketoacyl-CoA thiolase, mitochondrial, gene Acaa2, UniProt P13437, EC 2.3.1.16, 2.3.1.9, 3.1.2.-, 3.1.2.1, 3.1.2.2
  an acyl-CoA + acetyl-CoA <=> a 3-oxoacyl-CoA + CoA [RHEA:21564] PMID:16476568
  2 acetyl-CoA <=> acetoacetyl-CoA + CoA [RHEA:21036] PMID:16476568
  acetyl-CoA + H2O => acetate + CoA + H(+) [RHEA:20289] PMID:16476568
  propanoyl-CoA + H2O => propanoate + CoA + H(+) [RHEA:40103] PMID:16476568
  butanoyl-CoA + H2O => butanoate + CoA + H(+) [RHEA:40111] PMID:16476568
  hexanoyl-CoA + H2O => hexanoate + CoA + H(+) [RHEA:40115] PMID:16476568
  octanoyl-CoA + H2O => octanoate + CoA + H(+) [RHEA:30143]
  decanoyl-CoA + H2O => decanoate + CoA + H(+) [RHEA:40059]
  dodecanoyl-CoA + H2O => dodecanoate + CoA + H(+) [RHEA:30135] PMID:16476568
  tetradecanoyl-CoA + H2O => tetradecanoate + CoA + H(+) [RHEA:40119]
  hexadecanoyl-CoA + H2O => hexadecanoate + CoA + H(+) [RHEA:16645] PMID:16476568
  Regulation: The 3-oxoacetyl-CoA thiolase activity is inhibited by acetyl-CoA while the acetyl-CoA hydrolase activity is inhibited by acetoacetyl-CoA.
  Location: Mitochondrion
  Evidence for the pathway: experimental (PMID:16476568)
Member: Acyl-CoA dehydrogenase family member 11, gene Acad11, UniProt B3DMA2, EC 1.3.8.8
  a long-chain 2,3-saturated fatty acyl-CoA + oxidized [electron-transfer flavoprotein] + H(+) => a long-chain (2E)-enoyl-CoA + reduced [electron-transfer flavoprotein] [RHEA:17721]
  Cofactors: FAD
  Location: Peroxisome. Mitochondrion membrane
  Function: Functions as an atypical peroxisomal acyl-CoA dehydrogenase (ACAD) that contributes to the catabolism of 4-hydroxy fatty acyl-CoAs by catalyzing their conversion into 4-hydroxy-trans-2-enoyl-CoA intermediates compatible with beta-oxidation. The underlying mechanism is proposed to involve sequential enzymatic steps including ATP-dependent phosphorylation of the 4-hydroxy group to form 4-phosphohydroxyacyl-CoA (such as 4-phosphodocosahexaenoyl-CoA), and subsequent conversion into trans-2-enoyl-CoAs (such as (2E)-docosaheptaenoyl-CoA), thereby enabling entry of 4-hydroxy fatty acids into peroxisomal beta-oxidation. Preferentially acts on medium- to very long-chain 4-hydroxyacyl-CoAs in this pathway. Can also function as a conventional ACAD by participating in the classic fatty acid beta-oxidation (FAO) pathway, in the central nervous system (CNS), and to a lesser extent in the liver. Catalyzes the first step of FAO, consisting in the proR-proR stereospecific alpha,beta-dehydrogenation of fatty acyl-CoA thioesters using the electron transfer flavoprotein (ETF) as their physiologic electron acceptor, in both the cerebellum and the liver. Displays overlapping FAO activity with ACADV and ACADL, but plays a major role in tissues where it is the predominant long-chain ACAD, such as the CNS, where together with ACAD9 it accommodates the full spectrum of long-chain fatty acid substrates.
  Evidence for the pathway: by similarity
Member: Acetyl-CoA acetyltransferase, mitochondrial, gene Acat1, UniProt P17764, EC 2.3.1.9
  2 acetyl-CoA <=> acetoacetyl-CoA + CoA [RHEA:21036]
  propanoyl-CoA + acetyl-CoA <=> 2-methyl-3-oxobutanoyl-CoA + CoA [RHEA:30719]
  Regulation: Activated by potassium ions, but not sodium ions.
  Location: Mitochondrion
  Function: This is one of the enzymes that catalyzes the last step of the mitochondrial beta-oxidation pathway, an aerobic process breaking down fatty acids into acetyl-CoA. Using free coenzyme A/CoA, catalyzes the thiolytic cleavage of medium- to long-chain 3-oxoacyl-CoAs into acetyl-CoA and a fatty acyl-CoA shortened by two carbon atoms. The activity of the enzyme is reversible and it can also catalyze the condensation of two acetyl-CoA molecules into acetoacetyl-CoA. Thereby, it plays a major role in ketone body metabolism.
  Evidence for the pathway: by similarity
Member: Carnitine O-palmitoyltransferase 1, liver isoform, gene Cpt1a, UniProt P32198, EC 2.3.1.21, 2.3.1.-
  (R)-carnitine + hexadecanoyl-CoA => O-hexadecanoyl-(R)-carnitine + CoA [RHEA:12661] PMID:16908527, PMID:18349115, PMID:21990363, PMID:24222496
  succinyl-CoA + L-lysyl-[protein] = N(6)-succinyl-L-lysyl-[protein] + CoA + H(+) [RHEA:16261]
  Regulation: Inhibited by malonyl-CoA.
  Location: Mitochondrion outer membrane; Multi-pass membrane protein
  Function: Catalyzes the transfer of the acyl group of long-chain fatty acid-CoA conjugates onto carnitine, an essential step for the mitochondrial uptake of long-chain fatty acids and their subsequent beta-oxidation in the mitochondrion (PubMed:16908527, PubMed:21990363, PubMed:24222496). Also possesses a lysine succinyltransferase activity that can regulate enzymatic activity of substrate proteins such as ENO1 and metabolism independent of its classical carnitine O-palmitoyltransferase activity (By similarity). Plays an important role in hepatic triglyceride metabolism (PubMed:18349115). Also plays a role in inducible regulatory T-cell (iTreg) differentiation once activated by butyryl-CoA that antagonizes malonyl-CoA-mediated CPT1A repression (By similarity). Sustains the IFN-I response by recruiting ZDHCC4 to palmitoylate MAVS at the mitochondria leading to MAVS stabilization and activation (By similarity).
Member: Carnitine O-palmitoyltransferase 1, muscle isoform, gene Cpt1b, UniProt Q63704, EC 2.3.1.21
  (R)-carnitine + hexadecanoyl-CoA => O-hexadecanoyl-(R)-carnitine + CoA [RHEA:12661] PMID:24222496, PMID:8636126
  Location: Mitochondrion outer membrane; Multi-pass membrane protein
  Function: Catalyzes the transfer of the acyl group of long-chain fatty acid-CoA conjugates onto carnitine, an essential step for the mitochondrial uptake of long-chain fatty acids and their subsequent beta-oxidation in the mitochondrion.
Member: Carnitine O-palmitoyltransferase 2, mitochondrial, gene Cpt2, UniProt P18886, EC 2.3.1.21
  O-hexadecanoyl-(R)-carnitine + CoA => (R)-carnitine + hexadecanoyl-CoA [RHEA:12661]
  octanoyl-CoA + (R)-carnitine = O-octanoyl-(R)-carnitine + CoA [RHEA:17177]
  decanoyl-CoA + (R)-carnitine = O-decanoyl-(R)-carnitine + CoA [RHEA:44828]
  dodecanoyl-CoA + (R)-carnitine = O-dodecanoyl-R-carnitine + CoA [RHEA:40279]
  tetradecanoyl-CoA + (R)-carnitine = O-tetradecanoyl-(R)-carnitine + CoA [RHEA:44832]
  (R)-carnitine + octadecanoyl-CoA = O-octadecanoyl-(R)-carnitine + CoA [RHEA:44840]
  eicosanoyl-CoA + (R)-carnitine = O-eicosanoyl-(R)-carnitine + CoA [RHEA:44844]
  (9Z)-tetradecenoyl-CoA + (R)-carnitine = O-(9Z)-tetradecenoyl-(R)-carnitine + CoA [RHEA:44848]
  (5Z)-tetradecenoyl-CoA + (R)-carnitine = O-(5Z)-tetradecenoyl-(R)-carnitine + CoA [RHEA:44852]
  (R)-carnitine + (9Z)-octadecenoyl-CoA = O-(9Z)-octadecenoyl-(R)-carnitine + CoA [RHEA:44856]
  4,8-dimethylnonanoyl-CoA + (R)-carnitine = O-4,8-dimethylnonanoyl-(R)-carnitine + CoA [RHEA:44860]
  Location: Mitochondrion inner membrane; Peripheral membrane protein; Matrix side
  Evidence for the pathway: by similarity
Member: Peroxisomal carnitine O-octanoyltransferase, gene Crot, UniProt P11466, EC 2.3.1.137
  octanoyl-CoA + (R)-carnitine = O-octanoyl-(R)-carnitine + CoA [RHEA:17177]
  4,8-dimethylnonanoyl-CoA + (R)-carnitine = O-4,8-dimethylnonanoyl-(R)-carnitine + CoA [RHEA:44860]
  Location: Peroxisome
  Function: Beta-oxidation of fatty acids. The highest activity concerns the C6 to C10 chain length substrate.
Member: Delta(3,5)-Delta(2,4)-dienoyl-CoA isomerase, mitochondrial, gene Ech1, UniProt Q62651, EC 5.3.3.21
  a (3E,5Z)-dienoyl-CoA => a (2E,4E)-(5,6-saturated)-dienoyl-CoA [RHEA:45240] PMID:11278886, PMID:9417087
  (3E,5Z)-octadienoyl-CoA => (2E,4E)-octadienoyl-CoA [RHEA:45244] PMID:11278886
  (3E,5Z,8Z,11Z,14Z)-eicosapentaenoyl-CoA => (2E,4E,8Z,11Z,14Z)-eicosapentaenoyl-CoA [RHEA:45224] PMID:9417087
  (3E,5Z)-tetradecadienoyl-CoA => (2E,4E)-tetradecadienoyl-CoA [RHEA:47468] PMID:11278886, PMID:9417087
  (3E,5Z,8Z)-tetradecatrienoyl-CoA => (2E,4E,8Z)-tetradecatrienoyl-CoA [RHEA:84515] PMID:11278886, PMID:9417087
  (3E,5Z,8Z,11Z)-tetradecatetraenoyl-CoA => (2E,4E,8Z,11Z)-tetradecatetraenoyl-CoA [RHEA:84543] PMID:11278886, PMID:9417087
  Location: Mitochondrion. Peroxisome
  Evidence for the pathway: experimental (PMID:11278886, PMID:9417087)
Member: Enoyl-CoA hydratase, mitochondrial, gene Echs1, UniProt P14604, EC 4.2.1.17, 5.3.3.8
  a (2E)-enoyl-CoA + H2O => a (3S)-3-hydroxyacyl-CoA [RHEA:16105] PMID:10074351, PMID:7883013
  a (3E)-enoyl-CoA => a 4-saturated (2E)-enoyl-CoA [RHEA:45228] PMID:10074351
  (3E)-hexenoyl-CoA => (2E)-hexenoyl-CoA [RHEA:45736] PMID:10074351
  (2E)-butenoyl-CoA + H2O => (3S)-3-hydroxybutanoyl-CoA [RHEA:26558] PMID:7883013
  3-methylbut-2-enoyl-CoA + H2O => 3-hydroxyisovaleryl-CoA [RHEA:31079]
  acryloyl-CoA + H2O => 3-hydroxypropanoyl-CoA [RHEA:26518]
  (2E)-butenoyl-CoA + H2O => 3-hydroxybutanoyl-CoA [RHEA:45584]
  2-methylpropenoyl-CoA + H2O => (S)-3-hydroxyisobutanoyl-CoA [RHEA:31175]
  (2E)-hexenoyl-CoA + H2O => (3S)-hydroxyhexanoyl-CoA [RHEA:30547] PMID:10074351
  (2E)-decenoyl-CoA + H2O => (3S)-hydroxydecanoyl-CoA [RHEA:31191] PMID:10074351
  Location: Mitochondrion matrix
  Evidence for the pathway: by similarity
Member: Enoyl-CoA delta isomerase 1, mitochondrial, gene Eci1, UniProt P23965, EC 5.3.3.8
  a (3Z)-enoyl-CoA => a 4-saturated (2E)-enoyl-CoA [RHEA:45900] PMID:8218206
  a (3E)-enoyl-CoA => a 4-saturated (2E)-enoyl-CoA [RHEA:45228] PMID:8218206
  (3Z)-octenoyl-CoA => (2E)-octenoyl-CoA [RHEA:46044] PMID:11781327
  (3Z)-tetradecenoyl-CoA => (2E)-tetradecenoyl-CoA [RHEA:29847] PMID:11781327
  (3Z)-dodecenoyl-CoA => (2E)-dodecenoyl-CoA [RHEA:23716] PMID:11781327
  (3Z)-hexenoyl-CoA => (2E)-hexenoyl-CoA [RHEA:45748] PMID:11781327
  (3Z)-decenoyl-CoA => (2E)-decenoyl-CoA [RHEA:77195] PMID:11781327
  (3E)-hexadecenoyl-CoA => (2E)-hexadecenoyl-CoA [RHEA:83231] PMID:8218206
  (3E)-decenoyl-CoA => (2E)-decenoyl-CoA [RHEA:45752] PMID:8218206
  (3E)-tetradecenoyl-CoA => (2E)-tetradecenoyl-CoA [RHEA:47476] PMID:8218206
  (3E,5Z)-tetradecadienoyl-CoA => (2E,5Z)-tetradecadienoyl-CoA [RHEA:47464] PMID:8218206
  (2E,5Z,8Z)-tetradecatrienoyl-CoA => (3E,5Z,8Z)-tetradecatrienoyl-CoA [RHEA:84487] PMID:8218206
  (3E,8Z)-tetradecadienoyl-CoA => (2E,8Z)-tetradecadienoyl-CoA [RHEA:84547] PMID:8218206
  (2E,5Z,8Z,11Z)-tetradecatetraenoyl-CoA => (3E,5Z,8Z,11Z)-tetradecatetraenoyl-CoA [RHEA:84491] PMID:8218206
  (3E,8Z,11Z)-tetradecatrienoyl-CoA => (2E,8Z,11Z)-tetradecatrienoyl-CoA [RHEA:84555] PMID:8218206
  (3E,7Z)-decadienoyl-CoA => (2E,7Z)-decadienoyl-CoA [RHEA:84559] PMID:8218206
  (2E,5Z)-octadienoyl-CoA => (3E,5Z)-octadienoyl-CoA [RHEA:49932] PMID:8218206
  (3E)-octenoyl-CoA => (2E)-octenoyl-CoA [RHEA:49852] PMID:8218206
  (3E,7Z,10Z)-hexadecatrienoyl-CoA => (2E,7Z,10Z)-hexadecatrienoyl-CoA [RHEA:84563] PMID:8218206
  (3E,7Z,10Z,13Z)-hexadecatetraenoyl-CoA => (2E,7Z,10Z,13Z)-hexadecatetraenoyl-CoA [RHEA:84843] PMID:8218206
  Location: Mitochondrion matrix
  Evidence for the pathway: experimental (PMID:11781327, PMID:8218206)
Member: Enoyl-CoA delta isomerase 2, gene Eci2, UniProt Q5XIC0, EC 5.3.3.8
  a (3Z)-enoyl-CoA => a 4-saturated (2E)-enoyl-CoA [RHEA:45900] PMID:11781327
  a (3E)-enoyl-CoA => a 4-saturated (2E)-enoyl-CoA [RHEA:45228] PMID:11781327
  (3Z)-tetradecenoyl-CoA => (2E)-tetradecenoyl-CoA [RHEA:29847] PMID:11781327
  (3E)-tetradecenoyl-CoA => (2E)-tetradecenoyl-CoA [RHEA:47476] PMID:11781327
  (3E)-octenoyl-CoA => (2E)-octenoyl-CoA [RHEA:49852] PMID:11781327
  (3Z)-octenoyl-CoA => (2E)-octenoyl-CoA [RHEA:46044]
  (3E)-nonenoyl-CoA => (2E)-nonenoyl-CoA [RHEA:46068]
  (3E)-hexadecenoyl-CoA => (2E)-hexadecenoyl-CoA [RHEA:83231]
  (3Z)-decenoyl-CoA => (2E)-decenoyl-CoA [RHEA:77195]
  (3Z)-dodecenoyl-CoA => (2E)-dodecenoyl-CoA [RHEA:23716]
  (3E)-decenoyl-CoA => (2E)-decenoyl-CoA [RHEA:45752]
  Location: Peroxisome matrix. Mitochondrion
  Evidence for the pathway: experimental (PMID:11781327)
Member: Peroxisomal bifunctional enzyme, gene Ehhadh, UniProt P07896, EC 4.2.1.17, 5.3.3.8, 1.1.1.35
  a (3S)-3-hydroxyacyl-CoA => a (2E)-enoyl-CoA + H2O [RHEA:16105] PMID:2303409
  a 4-saturated-(3S)-3-hydroxyacyl-CoA => a (3E)-enoyl-CoA + H2O [RHEA:20724] PMID:2303409
  a (3Z)-enoyl-CoA => a 4-saturated (2E)-enoyl-CoA [RHEA:45900] PMID:11781327
  a (3E)-enoyl-CoA => a 4-saturated (2E)-enoyl-CoA [RHEA:45228] PMID:11781327
  a (3S)-3-hydroxyacyl-CoA + NAD(+) => a 3-oxoacyl-CoA + NADH + H(+) [RHEA:22432]
  (2E)-2-methylbut-2-enoyl-CoA + H2O => (2S,3S)-3-hydroxy-2-methylbutanoyl-CoA [RHEA:31119] PMID:23351063
  (2E,5Z)-tetradecadienoyl-CoA => (3E,5Z)-tetradecadienoyl-CoA [RHEA:47464] PMID:11781327
  (2E,5Z)-octadienoyl-CoA => (3E,5Z)-octadienoyl-CoA [RHEA:49932] PMID:11781327
  (3S)-hydroxydecanoyl-CoA + NAD(+) => 3-oxodecanoyl-CoA + NADH + H(+) [RHEA:31187] PMID:2303409
  (3E)-decenoyl-CoA => (2E)-decenoyl-CoA [RHEA:45752] PMID:2303409
  (3Z)-hexenoyl-CoA => (2E)-hexenoyl-CoA [RHEA:45748] PMID:2303409
  (3E)-hexenoyl-CoA => (2E)-hexenoyl-CoA [RHEA:45736] PMID:12106015, PMID:2303409
  (2E)-decenoyl-CoA + H2O => (3S)-hydroxydecanoyl-CoA [RHEA:31191] PMID:12106015, PMID:2303409
  (2E)-hexenoyl-CoA + H2O => (3S)-hydroxyhexanoyl-CoA [RHEA:30547] PMID:12106015
  (3S)-hydroxyhexadecanoyl-CoA + NAD(+) => 3-oxohexadecanoyl-CoA + NADH + H(+) [RHEA:31159]
  (2E)-hexadecenoyl-CoA + H2O => (3S)-hydroxyhexadecanoyl-CoA [RHEA:31163]
  (2E)-hexadecenedioyl-CoA + H2O => (3S)-hydroxyhexadecanedioyl-CoA [RHEA:40259]
  (3S)-hydroxyhexadecanedioyl-CoA + NAD(+) => 3-oxohexadecanedioyl-CoA + NADH + H(+) [RHEA:40267]
  Regulation: Enzyme activity enhanced by acetylation.
  Location: Peroxisome
  Evidence for the pathway: experimental (PMID:11781327, PMID:12106015, PMID:2303409)
Member: Hydroxyacyl-coenzyme A dehydrogenase, mitochondrial, gene Hadh, UniProt Q9WVK7, EC 1.1.1.35
  a (3S)-3-hydroxyacyl-CoA + NAD(+) = a 3-oxoacyl-CoA + NADH + H(+) [RHEA:22432]
  (3S)-3-hydroxybutanoyl-CoA + NAD(+) = acetoacetyl-CoA + NADH + H(+) [RHEA:30799]
  (3S)-hydroxydecanoyl-CoA + NAD(+) = 3-oxodecanoyl-CoA + NADH + H(+) [RHEA:31187]
  (3S)-hydroxyhexadecanoyl-CoA + NAD(+) = 3-oxohexadecanoyl-CoA + NADH + H(+) [RHEA:31159]
  Location: Mitochondrion matrix
Member: Trifunctional enzyme subunit alpha, mitochondrial, gene Hadha, UniProt Q64428, EC 2.3.1.-, 4.2.1.17, 1.1.1.211
  a (2E)-enoyl-CoA + H2O => a (3S)-3-hydroxyacyl-CoA [RHEA:16105]
  a long-chain (3S)-3-hydroxy fatty acyl-CoA + NAD(+) => a long-chain 3-oxo-fatty acyl-CoA + NADH + H(+) [RHEA:52656]
  1'-[1,2-diacyl-sn-glycero-3-phospho],3'-[1-acyl-sn-glycero-3-phospho]-glycerol + an acyl-CoA => a cardiolipin + CoA [RHEA:35839]
  (2E)-eicosenoyl-CoA + H2O => (3S)-hydroxyeicosanoyl-CoA [RHEA:78591]
  (2E)-octadecenoyl-CoA + H2O => (3S)-hydroxyoctadecanoyl-CoA [RHEA:78603]
  (2E)-hexadecenoyl-CoA + H2O => (3S)-hydroxyhexadecanoyl-CoA [RHEA:31163]
  (2E)-tetradecenoyl-CoA + H2O => (3S)-hydroxytetradecanoyl-CoA [RHEA:31171]
  (2E)-dodecenoyl-CoA + H2O => (3S)-3-hydroxydodecanoyl-CoA [RHEA:31075]
  (2E)-decenoyl-CoA + H2O => (3S)-hydroxydecanoyl-CoA [RHEA:31191]
  (2E)-octenoyl-CoA + H2O => (3S)-hydroxyoctanoyl-CoA [RHEA:31199]
  (2E)-hexenoyl-CoA + H2O => (3S)-hydroxyhexanoyl-CoA [RHEA:30547]
  (2E,11Z)-eicosadienoyl-CoA + H2O => (3S)-hydroxy-(11Z)-eicosenoyl-CoA [RHEA:83067]
  (2E,9Z)-octadecadienoyl-CoA + H2O => (3S)-hydroxy-(9Z-octadecenoyl)-CoA [RHEA:47424]
  (2E,7Z)-hexadecadienoyl-CoA + H2O => (3S)-hydroxy-(7Z-hexadecenoyl)-CoA [RHEA:47436]
  (2E,5Z)-tetradecadienoyl-CoA + H2O => (3S)-hydroxy-(5Z-tetradecenoyl)-CoA [RHEA:47452]
  (2E,11Z)-octadecadienoyl-CoA + H2O => (3S)-hydroxy-(11Z)-octadecenoyl-CoA [RHEA:83027]
  (2E,9Z)-hexadecadienoyl-CoA + H2O => (3S)-hydroxy-(9Z-hexadecenoyl)-CoA [RHEA:82923]
  (2E,7Z)-tetradecadienoyl-CoA + H2O => (3S)-hydroxy-(7Z)-tetradecenoyl-CoA [RHEA:82995]
  (2E,5Z)-dodecadienoyl-CoA + H2O => (3S)-hydroxy-(5Z)-dodecenoyl-CoA [RHEA:82959]
  (2E,6Z)-hexadecadienoyl-CoA + H2O => (3S)-hydroxy-(6Z)-hexadecenoyl-CoA [RHEA:83147]
  (2E,6Z)-octadecadienoyl-CoA + H2O => (3S)-hydroxy-(6Z)-octadecenoyl-CoA [RHEA:83211]
  (2E,9Z)-eicosadienoyl-CoA + H2O => (3S)-hydroxy-(9Z)-eicosenoyl-CoA [RHEA:83359]
  (2E,7Z)-octadecadienoyl-CoA + H2O => (3S)-hydroxy-(7Z)-octadecenoyl-CoA [RHEA:83375]
  (2E,5Z)-hexadecadienoyl-CoA + H2O => (3S)-hydroxy-(5Z)-hexadecenoyl-CoA [RHEA:83391]
  (2E,9Z,12Z)-octadecatrienoyl-CoA + H2O => (3S)-hydroxy-(9Z,12Z)-octadecadienoyl-CoA [RHEA:84395]
  (2E,7Z,10Z)-hexadecatrienoyl-CoA + H2O => (3S)-hydroxy-(7Z,10Z)-hexadecadienoyl-CoA [RHEA:84399]
  (2E,8Z)-tetradecadienoyl-CoA + H2O => (3S)-hydroxy-(8Z)-tetradecenoyl-CoA [RHEA:84403]
  (2E,6Z)-dodecadienoyl-CoA + H2O => (3S)-hydroxy-(6Z)-dodecenoyl-CoA [RHEA:84407]
  (2E,9Z,12Z,15Z)-octadecatetraenoyl-CoA + H2O => (3S)-hydroxy-(9Z,12Z,15Z)-octadecatrienoyl-CoA [RHEA:84627]
  (2E,7Z,10Z,13Z)-hexadecatetraenoyl-CoA + H2O => (3S)-hydroxy-(7Z,10Z,13Z)-hexadecatrienoyl-CoA [RHEA:84631]
  (2E,8Z,11Z)-tetradecatrienoyl-CoA + H2O => (3S)-hydroxy-(8Z,11Z)-tetradecadienoyl-CoA [RHEA:84655]
  (2E,6Z,9Z)-dodecatrienoyl-CoA + H2O => (3S)-hydroxy-(6Z,9Z)-dodecadienoyl-CoA [RHEA:84659]
  (2E,7Z)-decadienoyl-CoA + H2O => (3S)-hydroxy-(7Z)-decenoyl-CoA [RHEA:84663]
  (2E,6Z,9Z,12Z)-octadecatetraenoyl-CoA + H2O => (3S)-hydroxy-(6Z,9Z,12Z)-octadecatrienoyl-CoA [RHEA:84667]
  (2E,6Z,9Z,12Z,15Z)-octadecapentaenoyl-CoA + H2O => (3S)-hydroxy-(6Z,9Z,12Z,15Z)-octadecatetraenoyl-CoA [RHEA:85127]
  (3S)-hydroxyeicosanoyl-CoA + NAD(+) => 3-oxoeicosanoyl-CoA + NADH + H(+) [RHEA:78731]
  (3S)-hydroxyoctadecanoyl-CoA + NAD(+) => 3-oxooctadecanoyl-CoA + NADH + H(+) [RHEA:78739]
  (3S)-hydroxyhexadecanoyl-CoA + NAD(+) => 3-oxohexadecanoyl-CoA + NADH + H(+) [RHEA:31159]
  (3S)-hydroxytetradecanoyl-CoA + NAD(+) => 3-oxotetradecanoyl-CoA + NADH + H(+) [RHEA:31167]
  (3S)-3-hydroxydodecanoyl-CoA + NAD(+) => 3-oxododecanoyl-CoA + NADH + H(+) [RHEA:31179]
  (3S)-hydroxydecanoyl-CoA + NAD(+) => 3-oxodecanoyl-CoA + NADH + H(+) [RHEA:31187]
  (3S)-hydroxyoctanoyl-CoA + NAD(+) => 3-oxooctanoyl-CoA + NADH + H(+) [RHEA:31195]
  (3S)-hydroxyhexanoyl-CoA + NAD(+) => 3-oxohexanoyl-CoA + NADH + H(+) [RHEA:31143]
  (3S)-hydroxy-(11Z)-eicosenoyl-CoA + NAD(+) => 3-oxo-(11Z)-eicosenoyl-CoA + NADH + H(+) [RHEA:83079]
  (3S)-hydroxy-(9Z-octadecenoyl)-CoA + NAD(+) => 3-oxo-(9Z-octadecenoyl)-CoA + NADH + H(+) [RHEA:47428]
  (3S)-hydroxy-(7Z-hexadecenoyl)-CoA + NAD(+) => 3-oxo-(7Z-hexadecenoyl)-CoA + NADH + H(+) [RHEA:47440]
  (3S)-hydroxy-(5Z-tetradecenoyl)-CoA + NAD(+) => 3-oxo-(5Z-tetradecenoyl)-CoA + NADH + H(+) [RHEA:47456]
  (3S)-hydroxy-(11Z)-octadecenoyl-CoA + NAD(+) => 3-oxo-(11Z)-octadecenoyl-CoA + NADH + H(+) [RHEA:83031]
  (3S)-hydroxy-(9Z-hexadecenoyl)-CoA + NAD(+) => 3-oxo-(9Z-hexadecenoyl)-CoA + NADH + H(+) [RHEA:82931]
  (3S)-hydroxy-(7Z)-tetradecenoyl-CoA + NAD(+) => 3-oxo-(7Z)-tetradecenoyl-CoA + NADH + H(+) [RHEA:82999]
  (3S)-hydroxy-(5Z)-dodecenoyl-CoA + NAD(+) => 3-oxo-(5Z)-dodecenoyl-CoA + NADH + H(+) [RHEA:83003]
  (3S)-hydroxy-(6Z)-hexadecenoyl-CoA + NAD(+) => 3-oxo-(6Z)-hexadecenoyl-CoA + NADH + H(+) [RHEA:83139]
  (3S)-hydroxy-(6Z)-octadecenoyl-CoA + NAD(+) => 3-oxo-(6Z)-octadecenoyl-CoA + NADH + H(+) [RHEA:83215]
  (3S)-hydroxy-(9Z)-eicosenoyl-CoA + NAD(+) => 3-oxo-(9Z)-eicosenoyl-CoA + NADH + H(+) [RHEA:83363]
  (3S)-hydroxy-(7Z)-octadecenoyl-CoA + NAD(+) => 3-oxo-(7Z)-octadecenoyl-CoA + NADH + H(+) [RHEA:83379]
  (3S)-hydroxy-(5Z)-hexadecenoyl-CoA + NAD(+) => 3-oxo-(5Z)-hexadecenoyl-CoA + NADH + H(+) [RHEA:83395]
  (3S)-hydroxy-(9Z,12Z)-octadecadienoyl-CoA + NAD(+) => 3-oxo-(9Z,12Z)-octadecadienoyl-CoA + NADH + H(+) [RHEA:84427]
  (3S)-hydroxy-(7Z,10Z)-hexadecadienoyl-CoA + NAD(+) => 3-oxo-(7Z,10Z)-hexadecadienoyl-CoA + NADH + H(+) [RHEA:84411]
  (3S)-hydroxy-(8Z)-tetradecenoyl-CoA + NAD(+) => 3-oxo-(8Z)-tetradecenoyl-CoA + NADH + H(+) [RHEA:84415]
  (3S)-hydroxy-(6Z)-dodecenoyl-CoA + NAD(+) => 3-oxo-(6Z)-dodecenoyl-CoA + NADH + H(+) [RHEA:84419]
  (3S)-hydroxy-(9Z,12Z,15Z)-octadecatrienoyl-CoA + NAD(+) => 3-oxo-(9Z,12Z,15Z)-octadecatrienoyl-CoA + NADH + H(+) [RHEA:84671]
  (3S)-hydroxy-(7Z,10Z,13Z)-hexadecatrienoyl-CoA + NAD(+) => 3-oxo-(7Z,10Z,13Z)-hexadecatrienoyl-CoA + NADH + H(+) [RHEA:84675]
  (3S)-hydroxy-(8Z,11Z)-tetradecadienoyl-CoA + NAD(+) => 3-oxo-(8Z,11Z)-tetradecadienoyl-CoA + NADH + H(+) [RHEA:84679]
  (3S)-hydroxy-(6Z,9Z)-dodecadienoyl-CoA + NAD(+) => 3-oxo-(6Z,9Z)-dodecadienoyl-CoA + NADH + H(+) [RHEA:84683]
  (3S)-hydroxy-(7Z)-decenoyl-CoA + NAD(+) => 3-oxo-(7Z)-decenoyl-CoA + NADH + H(+) [RHEA:84687]
  (3S)-hydroxy-(6Z,9Z,12Z)-octadecatrienoyl-CoA + NAD(+) => 3-oxo-(6Z,9Z,12Z)-octadecatrienoyl-CoA + NADH + H(+) [RHEA:84691]
  (3S)-hydroxy-(6Z,9Z,12Z,15Z)-octadecatetraenoyl-CoA + NAD(+) => 3-oxo-(6Z,9Z,12Z,15Z)-octadecatetraenoyl-CoA + NADH + H(+) [RHEA:85131]
  1'-[1,2-di-(9Z,12Z-octadecadienoyl)-sn-glycero-3-phospho]-3'-[1-(9Z,12Z-octadecadienoyl)-sn-glycero-3-phospho]-glycerol + hexadecanoyl-CoA => 1'-[1,2-di-(9Z,12Z-octadecadienoyl)-sn-glycero-3-phospho]-3'-[1-(9Z,12Z-octadecadienoyl)-2-hexadecanoyl-sn-glycero-3-phospho]-glycerol + CoA [RHEA:43680]
  1'-[1,2-di-(9Z,12Z-octadecadienoyl)-sn-glycero-3-phospho]-3'-[1-(9Z,12Z-octadecadienoyl)-sn-glycero-3-phospho]-glycerol + (9Z)-octadecenoyl-CoA => 1'-[1,2-di-(9Z,12Z-octadecadienoyl)-sn-glycero-3-phospho]-3'-[1-(9Z,12Z-octadecadienoyl)-2-(9Z-octadecenoyl)-sn-glycero-3-phospho]-glycerol + CoA [RHEA:43676]
  1'-[1,2-di-(9Z,12Z-octadecadienoyl)-sn-glycero-3-phospho]-3'-[1-(9Z,12Z-octadecadienoyl)-sn-glycero-3-phospho]-glycerol + (9Z,12Z)-octadecadienoyl-CoA => 1',3'-bis-[1,2-di-(9Z,12Z-octadecadienoyl)-sn-glycero-3-phospho]-glycerol + CoA [RHEA:43672]
  Location: Mitochondrion. Mitochondrion inner membrane
  Evidence for the pathway: by similarity
